The Poxvirus Cell Entry Protein Complex (PEP-C) Family (TC 1.G.11)

Transporter Classification Database family. Class 1: Channels/Pores; subclass 1.G: Viral Fusion Pores.

For many viruses, one or two proteins enable cell binding, membrane fusion and entry. The large number of proteins employed by poxviruses may be related to their ability to infect a wide range of cells (Moss, 2012). There are two main infectious forms of vaccinia virus, the prototype poxvirus: the mature virion (MV), which has a single membrane, and the extracellular enveloped virion (EV), which has an additional outer membrane that is disrupted prior to fusion. Four viral proteins associated with the MV membrane facilitate attachment by binding to glycosaminoglycans or laminin on the cell surface, whereas EV attachment proteins have not yet been identified. Entry can occur at the plasma membrane or in acidified endosomes following macropinocytosis and involves actin dynamics and cell signaling. Regardless of the pathway or whether the MV or EV mediates infection, fusion is dependent on 11 to 12 non-glycosylated, transmembrane proteins ranging in size from 4- to 43-kDa that are associated in a complex. These proteins are conserved in poxviruses making it likely that a common entry mechanism exists. Biochemical studies support a two-step process in which lipid mixing of viral and cellular membranes is followed by pore expansion and core penetration (Moss, 2012).